Ceramide signaling pathway
Signed pathway graph from NCI-PID. Organism: Homo sapiens.

- FADD is released or formed from FADD/Caspase 8
- GD3 activates or gives rise to (+) BAX
- GD3 promotes (+) ganglioside biosynthetic process (process)
- PDGFA activates or gives rise to (+) sphingosine; SPHK2
- SPHK2 activates or gives rise to (+) Sphingosine-1-phosphate
- sphingomyelin activates or gives rise to (+) PHOSPHOCHOLINE; ceramide
- ASAH1 activates or gives rise to (+) sphingosine
- C11AG inhibits (-) ceramide
- EGF inhibits (-) ceramide
- GW4869 inhibits (-) ceramide
- OKADAIC ACID inhibits (-) PP2A Heterotrimer
- TNFR1A/BAG4/TNF-alpha is a complex of TNF, TNFR1A/BAG4
- TNF-alpha/TNFR1A/TRADD/MADD/cIAP2/RIP/TRAF2/RAIDD is a complex of RIPK1, MADD, BIRC3, TRAF2, TRADD, CRADD, TNFR1A/BAG4/TNF-alpha
- TNF-alpha/TNFR1A/TRADD/MADD/cIAP2/RIP/TRAF2/RAIDD activates or gives rise to (+) SMPD3; BID; Acid Sphingomyelinase; MAP4K4
- MAP4K4 activates or gives rise to (+) IKKs
- IKKs activates or gives rise to (+) NF kappa B1/RelA/I kappa B alpha
- BAG4 is released or formed from RIPK1, MADD, BIRC3, TRAF2, TRADD, CRADD, TNFR1A/BAG4/TNF-alpha
- TNF-alpha/TNFR1A/FAN is a complex of NSMAF, TNFRSF1A, TNF
- TNF-alpha/TNFR1A/FAN activates or gives rise to (+) Acid Sphingomyelinase; SMPD3
- glutathione inhibits (-) SMPD3
- negative transcription elongation factor activity activates transcription of (+) MYC
- response to UV activates or gives rise to (+) Acid Sphingomyelinase
- response to heat activates or gives rise to (+) Acid Sphingomyelinase
- response to hydrogen peroxide activates or gives rise to (+) Acid Sphingomyelinase
- response to oxidative stress activates or gives rise to (+) SMPD3
- SMPD3 activates or gives rise to (+) ceramide
- response to radiation activates or gives rise to (+) Acid Sphingomyelinase
- Acid Sphingomyelinase activates or gives rise to (+) ceramide
- tumor necrosis factor receptor activity activates or gives rise to (+) PP2A Heterotrimer
- ceramide activates or gives rise to (+) PP2A Heterotrimer; BAX; Free Fatty acid; sphingosine; PRKRA; BAD; KSR; MEKK1; RB1
- ceramide promotes (+) ganglioside biosynthetic process (process)
- PKC zeta/ceramide is a complex of PAWR, ceramide, PRKCZ
- PKC zeta/ceramide activates or gives rise to (+) MAPK8
- PKC zeta/ceramide inhibits (-) AKT1
- PKC zeta/ceramide promotes (+) cell survival (process)
- PKC zeta/PAR4 is a complex of PAWR, ceramide, PRKCZ
- PKC zeta/PAR4 inhibits (-) NF kappa B1/RelA/I kappa B alpha
- NF kappa B1/RelA/I kappa B alpha activates or gives rise to (+) NF kappa B1/RelA/I kappa B alpha
- RelA/NF kappa B1 is a complex of NF kappa B1/RelA/I kappa B alpha
- RelA/NF kappa B1 activates or gives rise to (+) CASP8
- RelA/NF kappa B1 promotes (+) regulation of nitric oxide biosynthetic process (process)
- CASP8 is released or formed from TNF-alpha/TNFR1A/TRADD/MADD/cIAP2/RIP/TRAF2/RAIDD, FADD/Caspase 8
- NFKBIA is released or formed from NF kappa B1/RelA/I kappa B alpha
- RB1 promotes (+) negative regulation of cell cycle (process)
- MEKK1 activates or gives rise to (+) MAP2K4
- MAP2K4 activates or gives rise to (+) MAPK8
- Cathepsin D/ceramide is a complex of ceramide, CTSD
- Cathepsin D/ceramide activates or gives rise to (+) BID
- KSR activates or gives rise to (+) RAF1
- RAF1 activates or gives rise to (+) MAP2K1
- BAD activates or gives rise to (+) AIFM1; CYCS
- PRKRA activates or gives rise to (+) EIF2AK2
- EIF2AK2 activates or gives rise to (+) EIF2A
- EIF2A promotes (+) regulation of translation (process)
- sphingosine activates or gives rise to (+) Sphingosine-1-phosphate
- sphingosine promotes (+) apoptosis (process); MAPKKK cascade (process)
- Sphingosine-1-phosphate inhibits (-) ceramide
- BAX activates or gives rise to (+) AIFM1; CYCS
- PP2A Heterotrimer activates or gives rise to (+) BCL2
- PP2A Heterotrimer represses transcription of (-) MYC
- BCL2 inhibits (-) CYCS; AIFM1
- BCL2 promotes (+) apoptosis (process)
- MAP2K1 activates or gives rise to (+) MAP2K2; MAPK3
- MAP2K2 activates or gives rise to (+) MAPK3; MAP2K2; MAP2K1
- MAPK3 activates or gives rise to (+) MAPK1
- ERK1/PKC delta is a complex of ceramide, IGF1, PKC delta, MAPK3
- ERK1/PKC delta promotes (+) cell proliferation (process)
- MAPK1 activates or gives rise to (+) MAPK1; MAPK3

Genes (44): AIFM1, AKT1, ASAH1, BAD, BAG4, BAX, BCL2, BID, BIRC3, CASP8, CRADD, CTSD, CYCS, EGF, EIF2A, EIF2AK2, FADD, IGF1, KSR1, MADD, MAP2K1, MAP2K2, MAP2K4, MAP3K1, MAP4K4, MAPK1, MAPK3, MAPK8, MYC, NFKBIA, NSMAF, PAWR, PDGFA, PRKCZ, PRKRA, RAF1, RB1, RIPK1, SMPD3, SPHK2, TNF, TNFRSF1A, TRADD, TRAF2